Pathway figure: Molecular Phenotyping of Immune Cells from Young NOD Mice Reveals Abnormal Metabolic Pathways in the Early Induction Phase of Autoimmune Diabetes
Paper: Molecular Phenotyping of Immune Cells from Young NOD Mice Reveals Abnormal Metabolic Pathways in the Early Induction Phase of Autoimmune Diabetes. Jian Wu, et al. PLoS One. 2012;7(10):e46941. PMC3469658, F6
Candidate Homo sapiens genes, from OCR of the figure and alias matching: ARHGDIB, TXNDC17, NAIP, CTNNA1, CASP3, HSH2D, HSPD1, UNK, TNF, SERPINB1, PPP5C, RETNLB, WDR1

Caption: A single network was generated from the list of proteins that were differentially expressed in 4 week-old NOD mice compared to both control strains, NON and C57BL/6. The protein spots from which these proteins were identified were selected from the hierarchical cluster of 26 protein spots that had significant expression differences between strains at 4 weeks. The gene names derived from our uploaded lists (focus genes) are represented by gray icons. White icons represent genes (or endogenous chemicals) derived solely from the IPA knowledge base and that could be algorithmically connected to the focus genes.
